ModelSEED biochemistry: compounds

cycasin (cpd39415): formula C8H16N2O7, charge 0; SMILES C/[N+]([O-])=N\CO[C@@H]1O[C@H](CO)[C@@H](O)[C@H](O)[C@H]1O; InChIKey YHLRMABUJXBLCK-IRCVIWNGSA-N; synonyms (methyl-ONN-azoxy)methyl beta-D-glucopyranoside; Methylazoxymethanol glucoside; Methylazoxymethyl-b-D-glucopyranoside; beta-D-Glucosyloxyazoxymethane; ChEBI 17074; reaction: UDP-glucose + CH3-N(O)=N-CH2OH <=> UDP + H+ + cycasin (rxn49336)
2-methoxybenzaldehyde (cpd39419): formula C8H8O2, charge 0; SMILES COc1ccccc1C=O; InChIKey PKZJLOCLABXVMC-UHFFFAOYSA-N; ChEBI 172139; reaction: ATP + NADPH + H+ + 2-methoxybenzoate <=> NADP + PPi + AMP + 2-methoxybenzaldehyde (rxn56619)
propanoyl-4'-phosphopantetheine (cpd39420): formula C14H25N2O8PS, charge -2; SMILES CCC(=O)SCCNC(=O)CCNC(=O)[C@H](O)C(C)(C)COP(=O)([O-])[O-]; InChIKey OJIOOMFWBNFBLF-LBPRGKRZSA-L; ChEBI 172362; reaction: H2O + Propionyl-CoA => Adenosine 3-5-bisphosphate + 2 H+ + propanoyl-4'-phosphopantetheine (rxn56321)
malonyl-4'-phosphopantetheine (cpd39421): formula C14H22N2O10PS, charge -3; SMILES CC(C)(COP(=O)([O-])[O-])[C@@H](O)C(=O)NCCC(=O)NCCSC(=O)CC(=O)[O-]; InChIKey RNFWAFOKCVKQGB-LBPRGKRZSA-K; ChEBI 172363; reaction: H2O + Malonyl-CoA => Adenosine 3-5-bisphosphate + 2 H+ + malonyl-4'-phosphopantetheine (rxn56322)
succinyl-4'-phosphopantetheine (cpd39422): formula C15H24N2O10PS, charge -3; SMILES CC(C)(COP(=O)([O-])[O-])[C@@H](O)C(=O)NCCC(=O)NCCSC(=O)CCC(=O)[O-]; InChIKey MXNQXHSOAQSSDD-ZDUSSCGKSA-K; ChEBI 172364; reaction: H2O + Succinyl-CoA => Adenosine 3-5-bisphosphate + 2 H+ + succinyl-4'-phosphopantetheine (rxn56323)
a 5'-CoA-ribonucleoside residue (cpd39425): formula C26H39N7O19P3R2S, charge -3; SMILES *O[C@H]1[C@@H](O)[C@H](*)O[C@@H]1COP(=O)([O-])O[C@H]1[C@@H](O)[C@H](n2cnc3c(N)ncnc32)O[C@@H]1COP(=O)([O-])OP(=O)([O-])OCC(C)(C)[C@@H](O)C(=O)NCCC(=O)NCCS; ChEBI 172371
5'-FAD-phospho-ribonucleoside residue (cpd39426): formula C32H37N9O21P3R2, charge -3; SMILES *O[C@H]1[C@@H](O)[C@H](*)O[C@@H]1COP(=O)([O-])O[C@H]1[C@@H](O)[C@H](n2cnc3c(N)ncnc32)O[C@@H]1COP(=O)([O-])OP(=O)([O-])OC[C@@H](O)[C@@H](O)[C@@H](O)Cn1c2nc(=O)[nH]c(=O)c-2nc2cc(C)c(C)cc21; ChEBI 172372
1-nonadecanoyl-2-(9Z,12Z-octadecadienoyl)-sn-glycero-3-phosphocholine (cpd39428): formula C45H86NO8P, charge 0; SMILES CCCCC/C=C\C/C=C\CCCCCCCC(=O)O[C@H](COC(=O)CCCCCCCCCCCCCCCCCC)COP(=O)([O-])OCC[N+](C)(C)C; InChIKey LOOVXTAPKGYHKO-HJTCUGKVSA-N; synonyms 1-nonadecanoyl-2-linoleoyl-sn-phosphatidylcholine betaine; PC(19:0/18:2(9Z,12Z)); ChEBI 172374; reaction: 1-nonadecanoyl-sn-glycero-3-phosphocholine + 1',3'-bis-[1,2-di-(9Z,12Z-octadecadienoyl)-sn-glycero-3-phospho]-glycerol <=> 1-nonadecanoyl-2-(9Z,12Z-octadecadienoyl)-sn-glycero-3-phosphocholine + 1'-[1,2-di-(9Z,12Z-octadecadienoyl)-sn-glycero-3-phospho]-3'-[1-(9Z,12Z-octadecadienoyl)-sn-glycero-3-phospho]-glycerol (rxn56333)
(6Z)-octenoyl-CoA (cpd39429): formula C29H44N7O17P3S, charge -4; SMILES C/C=C\CCCCC(=O)SCCNC(=O)CCNC(=O)[C@H](O)C(C)(C)COP(=O)([O-])OP(=O)([O-])OC[C@H]1O[C@@H](n2cnc3c(N)ncnc32)[C@H](O)[C@@H]1OP(=O)([O-])[O-]; InChIKey VPCJPSQOELOJTD-QRAXJIFUSA-J; synonyms (6Z)-octenoyl coenzyme A(4-); 8:1(6Z)-CoA(4-); cis-6-octenoyl-CoA(4-); ChEBI 172383; reaction: H2O + (6Z)-octenoyl-CoA => Adenosine 3-5-bisphosphate + 2 H+ + S-(6Z-octenoyl)-4'-phosphopantetheine (rxn56337)
S-(6Z-octenoyl)-4'-phosphopantetheine (cpd39430): formula C19H33N2O8PS, charge -2; SMILES C/C=C\CCCCC(=O)SCCNC(=O)CCNC(=O)[C@H](O)C(C)(C)COP(=O)([O-])[O-]; InChIKey VFKKOGCWUVRICY-CHYADLBTSA-L; synonyms C8:1(6Z)S-4'-phosphopantetheine(2-); S-(cis-6-octenoyl)-4'-phosphopantetheine(2-); ChEBI 172384; reaction: H2O + (6Z)-octenoyl-CoA => Adenosine 3-5-bisphosphate + 2 H+ + S-(6Z-octenoyl)-4'-phosphopantetheine (rxn56337)
S-(4,8-dimethylnonanoyl)-4'-phosphopantetheine (cpd39431): formula C22H41N2O8PS, charge -2; SMILES CC(C)CCCC(C)CCC(=O)SCCNC(=O)CCNC(=O)[C@H](O)C(C)(C)COP(=O)([O-])[O-]; InChIKey UGVIHVOYCYWYSX-OZBJMMHXSA-L; synonyms 4,8-dimethylnonanoyl-4'-phosphopantetheine(2-); S-4,8-DMN-4'-phosphopantetheine(2-); ChEBI 172385; reaction: H2O + 4,8-dimethylnonanoyl-CoA => Adenosine 3-5-bisphosphate + 2 H+ + S-(4,8-dimethylnonanoyl)-4'-phosphopantetheine (rxn56336)
S-(9Z,12Z,15Z-octadecatrienoyl)-4'-phosphopantetheine (cpd39432): formula C29H49N2O8PS, charge -2; SMILES CC/C=C\C/C=C\C/C=C\CCCCCCCC(=O)SCCNC(=O)CCNC(=O)[C@H](O)C(C)(C)COP(=O)([O-])[O-]; InChIKey YFHJDTOWJZWIMM-ZFANHAOZSA-L; synonyms 18:3(9Z,12Z,15Z)-4'-phosphopantetheine(2-); S-alpha-linolenoyl-4'-phosphopantetheine(2-); ChEBI 172386; reaction: H2O + alpha-Linolenoyl-CoA => Adenosine 3-5-bisphosphate + 2 H+ + S-(9Z,12Z,15Z-octadecatrienoyl)-4'-phosphopantetheine (rxn56338)
S-(9Z,12Z-octadecadienoyl)-4'-phosphopantetheine (cpd39433): formula C29H51N2O8PS, charge -2; SMILES CCCCC/C=C\C/C=C\CCCCCCCC(=O)SCCNC(=O)CCNC(=O)[C@H](O)C(C)(C)COP(=O)([O-])[O-]; InChIKey AZBMFBCIGCGHBH-CEDYABLVSA-L; synonyms 18:2(9Z,12Z)-4'-phosphopantetheine(2-); S-linoleoyl-4'-phosphopantetheine(2-); ChEBI 172387; reaction: H2O + Linoleoyl-CoA => Adenosine 3-5-bisphosphate + 2 H+ + S-(9Z,12Z-octadecadienoyl)-4'-phosphopantetheine (rxn56339)
S-(9Z-hexadecenoyl)-4'-phosphopantetheine (cpd39434): formula C27H49N2O8PS, charge -2; SMILES CCCCCC/C=C\CCCCCCCC(=O)SCCNC(=O)CCNC(=O)[C@H](O)C(C)(C)COP(=O)([O-])[O-]; InChIKey IKLUIZJWBLJHAQ-JRUKXMRZSA-L; synonyms 16:1(9Z)-4'-phosphopantetheine(2-); S-palmitoleoyl-4'-phosphopantetheine(2-); ChEBI 172388; reaction: H2O + 16:1-delta9-CoA => Adenosine 3-5-bisphosphate + 2 H+ + S-(9Z-hexadecenoyl)-4'-phosphopantetheine (rxn56340)
S-(9Z-tetradecenoyl)-4'-phosphopantetheine (cpd39435): formula C25H45N2O8PS, charge -2; SMILES CCCC/C=C\CCCCCCCC(=O)SCCNC(=O)CCNC(=O)[C@H](O)C(C)(C)COP(=O)([O-])[O-]; InChIKey PVYTUCQHZTYRCD-YLNCNTMDSA-L; synonyms 14:1(9Z)-4'-phosphopantetheine(2-); S-myristoleoyl-4'-phosphopantetheine(2-); ChEBI 172389; reaction: H2O + (9Z)-tetradecenoyl-CoA => Adenosine 3-5-bisphosphate + 2 H+ + S-(9Z-tetradecenoyl)-4'-phosphopantetheine (rxn56341)
cholate 7-sulfate (cpd39436): formula C24H38O8S, charge -2; SMILES C[C@H](CCC(=O)[O-])[C@H]1CC[C@H]2[C@@H]3[C@H](OS(=O)(=O)[O-])C[C@@H]4C[C@H](O)CC[C@]4(C)[C@H]3C[C@H](O)[C@]12C; InChIKey RRVLNNMINXAIKC-OELDTZBJSA-L; ChEBI 172392; reaction: 3-phosphoadenylylsulfate + Cholate <=> Adenosine 3-5-bisphosphate + H+ + cholate 7-sulfate (rxn56343)
glycocholate 7-sulfate (cpd39437): formula C26H41NO9S, charge -2; SMILES C[C@H](CCC(=O)NCC(=O)[O-])[C@H]1CC[C@H]2[C@@H]3[C@H](OS(=O)(=O)[O-])C[C@@H]4C[C@H](O)CC[C@]4(C)[C@H]3C[C@H](O)[C@]12C; InChIKey BJPPZTDOLXZUSK-FRVQLJSFSA-L; ChEBI 172393; reaction: Adenosine 3-5-bisphosphate + H+ + glycocholate 7-sulfate => 3-phosphoadenylylsulfate + Glycocholate (rxn56344)
taurocholate 7-sulfate (cpd39438): formula C26H43NO10S2, charge -2; SMILES C[C@H](CCC(=O)NCCS(=O)(=O)[O-])[C@H]1CC[C@H]2[C@@H]3[C@H](OS(=O)(=O)[O-])C[C@@H]4C[C@H](O)CC[C@]4(C)[C@H]3C[C@H](O)[C@]12C; InChIKey UFNAFAYTUSPZIR-HZAMXZRMSA-L; ChEBI 172394; reaction: Adenosine 3-5-bisphosphate + H+ + taurocholate 7-sulfate => 3-phosphoadenylylsulfate + Taurocholate (rxn56345)
chenodeoxycholate 7-sulfate (cpd39439): formula C24H38O7S, charge -2; SMILES C[C@H](CCC(=O)[O-])[C@H]1CC[C@H]2[C@@H]3[C@H](OS(=O)(=O)[O-])C[C@@H]4C[C@H](O)CC[C@]4(C)[C@H]3CC[C@]12C; InChIKey DPVCTIYTPXYDMQ-BSWAIDMHSA-L; ChEBI 172395; reaction: 3-phosphoadenylylsulfate + Chenodiol <=> Adenosine 3-5-bisphosphate + H+ + chenodeoxycholate 7-sulfate (rxn56346)
taurochenodeoxycholate 7-sulfate (cpd39440): formula C26H43NO9S2, charge -2; SMILES C[C@H](CCC(=O)NCCS(=O)(=O)[O-])[C@H]1CC[C@H]2[C@@H]3[C@H](OS(=O)(=O)[O-])C[C@@H]4C[C@H](O)CC[C@]4(C)[C@H]3CC[C@]12C; InChIKey WTKQKSAFONWCMW-BJLOMENOSA-L; ChEBI 172396; reaction: Adenosine 3-5-bisphosphate + H+ + taurochenodeoxycholate 7-sulfate => 3-phosphoadenylylsulfate + Taurochenodeoxycholate (rxn56347)
alpha-muricholate 7-sulfate (cpd39441): formula C24H38O8S, charge -2; SMILES C[C@H](CCC(=O)[O-])[C@H]1CC[C@H]2[C@@H]3[C@H](OS(=O)(=O)[O-])[C@@H](O)[C@@H]4C[C@H](O)CC[C@]4(C)[C@H]3CC[C@]12C; InChIKey URTZEGBTMAIZEU-GDYCBZMLSA-L; ChEBI 172398; reaction: 3-phosphoadenylylsulfate + alpha-Muricholate <=> Adenosine 3-5-bisphosphate + H+ + alpha-muricholate 7-sulfate (rxn56348)
tauro-alpha-muricholate (cpd39442): formula C26H44NO7S, charge -1; SMILES C[C@H](CCC(=O)NCCS(=O)(=O)[O-])[C@H]1CC[C@H]2[C@@H]3[C@H](O)[C@@H](O)[C@@H]4C[C@H](O)CC[C@]4(C)[C@H]3CC[C@]12C; InChIKey XSOLDPYUICCHJX-QQXJNSDFSA-M; MetaCyc CPD-25836; ChEBI 172400; reaction: Adenosine 3-5-bisphosphate + H+ + tauro-alpha-muricholate 7-sulfate => 3-phosphoadenylylsulfate + tauro-alpha-muricholate (rxn56350)
tauro-alpha-muricholate 7-sulfate (cpd39443): formula C26H43NO10S2, charge -2; SMILES C[C@H](CCC(=O)NCCS(=O)(=O)[O-])[C@H]1CC[C@H]2[C@@H]3[C@H](OS(=O)(=O)[O-])[C@@H](O)[C@@H]4C[C@H](O)CC[C@]4(C)[C@H]3CC[C@]12C; InChIKey ZQNYLSSCIXOIBO-QQXJNSDFSA-L; ChEBI 172401; reaction: Adenosine 3-5-bisphosphate + H+ + tauro-alpha-muricholate 7-sulfate => 3-phosphoadenylylsulfate + tauro-alpha-muricholate (rxn56350)
N-octadecanoyl-heptadecasphing-4-enine (cpd39444): formula C35H69NO3, charge 0; SMILES CCCCCCCCCCCC/C=C/[C@@H](O)[C@H](CO)NC(=O)CCCCCCCCCCCCCCCCC; InChIKey KGEXFGDEDXQZLQ-QKSCFGQVSA-N; ChEBI 172405; reaction: strcoa + heptadecasphing-4-enine <=> CoA + H+ + N-octadecanoyl-heptadecasphing-4-enine (rxn56354)
an N-acyl-D-glucosamine (cpd39445): formula C7H12NO6R, charge 0; SMILES *C(=O)N[C@@H](C=O)[C@@H](O)[C@H](O)[C@H](O)CO; ChEBI 17274; reaction: an N-acyl-D-glucosamine <=> an N-acyl-D-mannosamine (rxn49247)
1,2-diacyl-sn-glycero-3-phosphoethanolamine-N-glycine (cpd39446): formula C9H15N2O9PR2, charge 0; SMILES *C(=O)OC[C@H](COP(=O)([O-])OCCNC(=O)C[NH3+])OC(*)=O; synonyms Gly-PE zwitterion; ChEBI 172870; reaction: H2O + [protein]-C-terminal L-amino acid-glycyl-phosphatidylethanolamide <=> 1,2-diacyl-sn-glycero-3-phosphoethanolamine-N-glycine + [protein]-C-terminal L--amino acid (rxn56370)
8-oxo-dATP (cpd39447): formula C10H13N5O13P3, charge -3; SMILES Nc1ncnc2c1[nH]c(=O)n2[C@H]1C[C@H](O)[C@@H](COP(=O)([O-])OP(=O)([O-])OP(=O)([O-])O)O1; InChIKey KQEYPBIHTGDPHF-KVQBGUIXSA-K; synonyms ({[(2R,3S,5R)-5-(6-amino-8-oxo-8,9-dihydro-7H-purin-9-yl)-3-hydroxyoxolan-2-yl]methyl phosphonato}oxy)(phosphonatooxy)phosphinate; ChEBI 172871; reaction: H2O + 8-oxo-dATP => PPi + H+ + 8-oxo-dAMP (rxn55855)
N(6)-methyl-dATP (cpd39448): formula C11H15N5O12P3, charge -3; SMILES CNc1ncnc2c1ncn2[C@H]1C[C@H](O)[C@@H](COP(=O)([O-])OP(=O)([O-])OP(=O)([O-])O)O1; InChIKey MALRVWPOKBDVSZ-XLPZGREQSA-K; synonyms ({[(2R,3S,5R)-3-hydroxy-5-[6-(methylamino)-9H-purin-9-yl]oxolan-2-yl]methyl phosphonato}oxy)(phosphonatooxy)phosphinate; ChEBI 172872; reaction: H2O + N(6)-methyl-dATP => PPi + 2 H+ + N(6)-methyl-dAMP (rxn56356)
N(6)-methyl-ATP (cpd39449): formula C11H15N5O13P3, charge -3; SMILES CNc1ncnc2c1ncn2[C@@H]1O[C@H](COP(=O)([O-])OP(=O)([O-])OP(=O)([O-])O)[C@@H](O)[C@H]1O; InChIKey LCQWKKZWHQFOAH-IOSLPCCCSA-K; synonyms ({[(2R,3S,4R,5R)-3,4-dihydroxy-5-[6-(methylamino)-9H-purin-9-yl]oxolan-2-yl]methyl phosphonato}oxy)(phosphonatooxy)phosphinate; ChEBI 172873; reaction: H2O + N(6)-methyl-ATP => PPi + 2 H+ + N(6)-methyl-AMP (rxn56357)
a 5'-(N(7)-methyl 5'-triphospho-guanosine)-ribonucleoside-ribonucleotide residue (cpd39450): formula C21H29N5O23P4R3, charge -3; SMILES *O[C@H]1[C@@H](O)[C@H](*)O[C@@H]1COP(=O)([O-])O[C@H]1[C@@H](O)[C@H](*)O[C@@H]1COP(=O)([O-])OP(=O)([O-])OP(=O)([O-])OC[C@H]1O[C@@H](n2c[n+](C)c3c(=O)[nH]c(N)nc32)[C@H](O)[C@@H]1O; ChEBI 172876
a (N(7)-methyl 5'-triphospho-guanosine)-nucleoside (cpd39451): formula C16H23N5O17P3R, charge -2; SMILES *[C@@H]1O[C@H](COP(=O)([O-])OP(=O)([O-])OP(=O)([O-])OC[C@H]2O[C@@H](n3c[n+](C)c4c(=O)[nH]c(N)nc43)[C@H](O)[C@@H]2O)[C@@H](O)[C@H]1O; ChEBI 172877; reaction: H2O + a 5'-end (N(7)-methyl 5'-triphosphoguanosine)-ribonucleoside-ribonucleotide in mRNA <=> H+ + a (N(7)-methyl 5'-triphospho-guanosine)-nucleoside + a 5'-end phospho-ribonucleoside in mRNA (rxn56201)